Relations of Homo sapiens ROS1 in Comparative Toxicogenomics Database, through Pathway Commons
Pathway Commons computed the links between genes from records about chemicals. Many just mean that two genes share a chemical or a treatment in the cited papers.

ROS1 has its expression controlled by TGFB1 [PMID 30165855].
ROS1 is affected by 17beta-estradiol [PMID 30165855]; 2,3,7,8-tetrachlorodibenzodioxine [PMID 20106945]; 5-aza-2'-deoxycytidine [PMID 19276365]; N(alpha)-methyl-L-tryptophan [PMID 31054353]; S-(1,2-dichlorovinyl)-L-cysteine [PMID 35811015]; actinomycin D [PMID 16001973]; aflatoxin B1 [PMID 30157460]; aristolochic acid A [PMID 33212167]; benzo[a]pyrene [PMID 20106945, 22316170, 27901495, 30157460]; benzo[e]pyrene [PMID 30157460]; cadmium atom [PMID 33559965]; cisplatin [PMID 27392435]; cyclosporin A [PMID 20106945]; lipopolysaccharide [PMID 35811015]; lorlatinib [PMID 25733882]; methapyrilene [PMID 30157460]; obeticholic acid [PMID 27939613]; paracetamol [PMID 29067470]; sodium arsenite [PMID 29301061, 37682722].